L-arginine biosynthesis in Clavibacter sepedonicus (Clavibacter michiganensis subsp. sepedonicus)

Class: Amino-acid biosynthesis

Sub-pathway: N(2)-acetyl-L-ornithine from L-glutamate
Step 2 of 4: Acetylglutamate kinase, gene argB (CMS1233), UniProt B0RHD2, EC 2.7.2.8
  N-acetyl-L-glutamate + ATP = N-acetyl-L-glutamyl 5-phosphate + ADP [RHEA:14629]
  Location: Cytoplasm
  Evidence for the pathway: by sequence model
Step 3 of 4: N-acetyl-gamma-glutamyl-phosphate reductase, gene argC (CMS1231), UniProt B0RHD0, EC 1.2.1.38
  N-acetyl-L-glutamate 5-semialdehyde + phosphate + NADP(+) = N-acetyl-L-glutamyl 5-phosphate + NADPH + H(+) [RHEA:21588]
  Location: Cytoplasm
  Function: Catalyzes the NADPH-dependent reduction of N-acetyl-5-glutamyl phosphate to yield N-acetyl-L-glutamate 5-semialdehyde.
  Evidence for the pathway: by sequence model

Sub-pathway: carbamoyl phosphate from bicarbonate
Step 1 of 1: Carbamoyl phosphate synthase large chain, gene carB (CMS2029), UniProt B0REV9, EC 6.3.4.16, 6.3.5.5
  hydrogencarbonate + L-glutamine + 2 ATP + H2O = carbamoyl phosphate + L-glutamate + 2 ADP + phosphate + 2 H(+) [RHEA:18633]
  hydrogencarbonate + NH4(+) + 2 ATP = carbamoyl phosphate + 2 ADP + phosphate + 2 H(+) [RHEA:18029]
  Cofactors: Mg(2+), Mn(2+)
  Function: Large subunit of the glutamine-dependent carbamoyl phosphate synthetase (CPSase). CPSase catalyzes the formation of carbamoyl phosphate from the ammonia moiety of glutamine, carbonate, and phosphate donated by ATP, constituting the first step of 2 biosynthetic pathways, one leading to arginine and/or urea and the other to pyrimidine nucleotides. The large subunit (synthetase) binds the substrates ammonia (free or transferred from glutamine from the small subunit), hydrogencarbonate and ATP and carries out an ATP-coupled ligase reaction, activating hydrogencarbonate by forming carboxy phosphate which reacts with ammonia to form carbamoyl phosphate.
  Evidence for the pathway: by sequence model

Sub-pathway: L-arginine from L-ornithine and carbamoyl phosphate
Step 1 of 3: Ornithine carbamoyltransferase, gene argF (CMS1235), UniProt B0RHD4, EC 2.1.3.3
  carbamoyl phosphate + L-ornithine = L-citrulline + phosphate + H(+) [RHEA:19513]
  Location: Cytoplasm
  Function: Reversibly catalyzes the transfer of the carbamoyl group from carbamoyl phosphate (CP) to the N(epsilon) atom of ornithine (ORN) to produce L-citrulline.
  Evidence for the pathway: by sequence model
Step 2 of 3: Argininosuccinate synthase, gene argG (CMS1236), UniProt B0RHD5, EC 6.3.4.5
  L-citrulline + L-aspartate + ATP = 2-(N(omega)-L-arginino)succinate + AMP + diphosphate + H(+) [RHEA:10932]
  Location: Cytoplasm
  Evidence for the pathway: by sequence model
Step 3 of 3: Argininosuccinate lyase, gene argH (CMS1237), UniProt B0RHD6, EC 4.3.2.1
  2-(N(omega)-L-arginino)succinate = fumarate + L-arginine [RHEA:24020]
  Location: Cytoplasm
  Evidence for the pathway: by sequence model
